# GFRA1+RET
Organism: Homo sapiens
Identifier: complex of P07949_P56159

Regulation collected from pathway and interaction resources:
ARTN (Artemin) acts on GFRA1+RET [CellChatDB, CellPhoneDB, ICELLNET; PMID 11544109, 9883723]
GDNF (Glial cell line-derived neurotrophic factor) acts on GFRA1+RET [CellChatDB, CellPhoneDB, ICELLNET; PMID 11544105, 25242331]
NRTN (Neurturin) acts on GFRA1+RET [ICELLNET; PMID 9182803, 9192684]

Intercellular roles and location: adhesion, cell adhesion, cell surface, extracellular, plasma membrane, plasma membrane transmembrane, receptor, transmembrane